PCDH8 (protocadherin 8)
Signalling relations curated in SPIKE. Organism: Homo sapiens.

- Interacts with: UBQLN4 (IP) [PMID 16713569]